Relations of Homo sapiens MEIOB in Comparative Toxicogenomics Database, through Pathway Commons
This database curates links between chemicals and genes. Its gene-to-gene pairs are inferred by rule, often only because both genes are linked to the same chemical, so the cited papers may not show a direct effect.

MEIOB has its expression controlled by NOG [PMID 27188386].
MEIOB is affected by 5-aza-2'-deoxycytidine [PMID 23300844]; N(alpha)-methyl-L-tryptophan [PMID 31054353]; all-trans-retinoic acid [PMID 23724009]; aristolochic acid A [PMID 33212167]; benzo[a]pyrene [PMID 27901495]; cadmium atom [PMID 24376830]; cisplatin [PMID 23300844]; dorsomorphin [PMID 27188386]; entinostat [PMID 27188386]; ethylparaben [PMID 37690743]; mercury dibromide [PMID 26272509, 27188386]; p-chloromercuribenzoic acid [PMID 26272509, 27188386]; phenylmercury acetate [PMID 26272509, 27188386]; valproic acid [PMID 24383497, 25979313, 29154799].